(Gal)2 (Ser/Thr)1
KEGG glycan G10645

Properties:
Mass: 324.3 (Ser/Thr)
Composition: (Gal)2 (Ser/Thr)1

Cross-references:
CCSD
GlyTouCan: G67988RO
JCGGDB: JCGG-STR026896
